MNXR199443: reaction in the MetaNetX namespace

Reaction: S-(2-succinyl)-glutathione = glutathione + fumarate
Mass and charge balanced.
Compounds:
- S-(2-succinyl)-glutathione (MNXM1559557; metacycM:CPD-24871), C14H18N3O10S, charge -3, SMILES [NH3+][C@@H](CCC(=O)N[C@@H](CSC(CC(=O)[O-])C(=O)[O-])C(=O)NCC(=O)[O-])C(=O)[O-]
- glutathione (MNXM490899; chebi:57925), C10H16N3O6S, charge -1, SMILES [NH3+][C@@H](CCC(=O)N[C@@H](CS)C(=O)NCC(=O)[O-])C(=O)[O-]
- fumarate (MNXM737340; chebi:29806), C4H2O4, charge -2, SMILES O=C([O-])/C=C/C(=O)[O-]

The same reaction in each source database:
- MetaCyc RXN-22643: glutathione + fumarate => S-(2-succinyl)-glutathione
